MNXR132512: phosphatidylcholine--retinol O-acyltransferase

Reaction: all-trans-retinyl hexadecanoate (MNXM1137721) = RPE65 (MNXM163892) + retinol (MNXM729111)
Not balanced or not checked.
Compounds:
- all-trans-retinyl hexadecanoate (MNXM1137721; chebi:17616), C36H60O2, charge 0, SMILES CCCCCCCCCCCCCCCC(=O)OC/C=C(C)/C=C/C=C(C)/C=C/C1=C(C)CCCC1(C)C
- RPE65 (MNXM163892; sabiorkM:29679)
- retinol (MNXM729111; chebi:50211), C20H30O, charge 0, SMILES CC(C=CC1=C(C)CCCC1(C)C)=CC=CC(C)=CCO
EC numbers: 2.3.1.135 (phosphatidylcholine--retinol O-acyltransferase)

The same reaction in each source database:
- SABIO-RK 13979: Retinol + RPE65 = All-trans-Retinyl palmitate
